EC 3.5.2.6: beta-lactamase (BRENDA) (part 37 of 44)
Reaction: A beta-lactam + H2O = a substituted beta-amino acid

Molecular weight (continued):
- 28370 Da (determined by mass spectrometry using a MALDI-TOF-MS instrument); Pseudomonas putida [Koh 2008]
- 28370 Da (mass spectrometry); Pseudomonas putida [Koh 2008]
- 28400 Da (SDS-PAGE); Serratia fonticola [Peduzzi 1997]
- 28400 Da (isoenzyme I); Serratia fonticola [Peduzzi 1997]
- 28500 Da (calcultaed from amino acid composition); Bacillus licheniformis [Thatcher 1975a]
- 28500 Da (exoenzyme, gel filtration); Pseudomonas aeruginosa [Matthew 1977]
- 28600 Da; Klebsiella aerogenes [Perilli 2008]
- 28636 Da (4 * 28636, recombinant enzyme, mass spectrometry, 4 * 28639, sequence calculation); Pseudomonas otitidis [Borgianni 2015]
- 28639 Da (4 * 28636, recombinant enzyme, mass spectrometry, 4 * 28639, sequence calculation); Pseudomonas otitidis [Borgianni 2015]
- 28785 Da (x * 28785, recombinant enzyme BlaC, mass spectrometry); Mycobacterium tuberculosis [Xu 2012]
- 28800 Da (gel filtration); Stenotrophomonas maltophilia [Crowder 1998]
- 28900 Da (x * 28900, SDS-PAGE); Pseudomonas luteola [Doublet 2010]
- 28910 Da (electrospray mass spectrometry, corresponding to the cleavage of the N-terminal extremity after residue Phe6); Fusobacterium nucleatum [Voha 2006]
- 29000 Da (Bla-B, SDS-PAGE); Yersinia frederiksenii, Yersinia intermedia [Mittal 2007]
- 29000 Da (SDS-PAGE); Yersinia enterocolitica [Sharma 2006]
- 29000 Da (electron spray mass spectrometry); Bacillus licheniformis [Ledent 1997]
- 29000 Da (exoenzyme); Bacillus licheniformis [Yamamoto 1976]
- 29000 Da (x * 29000, SDS-PAGE); Aliivibrio fischeri, Photobacterium phosphoreum, Yersinia enterocolitica [Weng 2004, Lin 2005, Sharma 2006]
- 29000 Da (x * 29000, beta-lactamases CTX-M-25, SDS-PAGE); Escherichia coli [Munday 2004]
- 29000 Da (x * 29000, beta-lactamases CTX-M-26, SDS-PAGE); Klebsiella pneumoniae [Munday 2004]
- 29050 Da (electrospray mass spectrometry, corresponding to the cleavage of the N-terminal extremity after residue Met5); Fusobacterium nucleatum [Voha 2006]
- 29440 Da (FEZ-1(ZnII)2 complex, MALDI-MS analysis); Fluoribacter gormanii [Lienard 2007]
- 29570 Da (FEZ-1(ZnII)2 + methionine complex, MALDI-MS analysis); Fluoribacter gormanii [Lienard 2007]
- 29700 Da (x * 29700, SDS-PAGE); Pseudomonas aeruginosa [Aitha 2014]
- 30000 Da (SDS-PAGE); Proteus penneri, Escherichia coli, Staphylococcus aureus [Grace 1986, Ben-Mahrez 1999, Zygmunt 1992]
- 30000 Da (beta-lactamase I, SDS-PAGE); Bacillus cereus [Conolly 1983]
- 30000 Da (gel filtration); Fusobacterium nucleatum [Voha 2006]
- 30000 Da (x * 30000, SDS-PAGE); [Haemophilus] ducreyi [Lawung 2001]
- 30500 Da (SDS-PAGE); Serratia fonticola [Fonseca 2007]
- 30630 Da (truncated protein, matrix-assisted laser desorption ionization); Mycobacterium tuberculosis [Wang 2006]
- 30770 Da (mature protein, electrospray ionization-mass spectrometry); Serratia fonticola [Fonseca 2007]
- 30915 Da (x * 30915, MALDI-TOF mass spectrometry); Janthinobacterium lividum [Docquier 2004]
- 31080 Da (electrospray ionization-mass spectrometry); Serratia fonticola [Fonseca 2007]
- 31198 Da (x * 31198, calculated from sequence); Photobacterium phosphoreum [Lin 2005]
- 31500 Da (2 * 31500, SDS-PAGE); Brachyspira pilosicoli [Meziane-Cherif 2008]
- 31500 Da (beta-lactamase III, SDS-PAGE); Bacillus cereus [Conolly 1983]
- 32000 Da (SDS-PAGE); Alkalihalobacillus clausii [Girlich 2007]
- 32000 Da (gel filtration); Pseudomonas aeruginosa [Furth 1975]
- 32000 Da (isozyme Ib, PAGE); Bacillus sp. (in: Bacteria) [Akiba 1980]
- 33000 Da (cell-bound enzyme, PAGE, gel filtration); Bacillus licheniformis [Yamamoto 1976]
- 34000 Da (SDS-PAGE); Aeromonas sobria [Yang 1996]
- 34000 Da (x * 34000, calculated); Sulfurisphaera tokodaii [Shimada 2010]
- 35000 Da (SDS-PAGE); Yersinia enterocolitica, Neisseria gonorrhoeae [Sharma 2006, de Castillo 2006]
- 35000 Da (enzyme 3, PSE2, gel fitration); Escherichia coli [Ledent 1993]
- 35000 Da (isozymes Ia and Ic, PAGE); Bacillus sp. (in: Bacteria) [Akiba 1980]
- 35060 Da (theoretical and determined by electrospray mass spectrometry); Pectobacterium carotovorum [Stoczko 2008]
- 35500 Da (x * 35500, SDS-PAGE); Acinetobacter baumannii [Brown 2005]
- 37000 Da (Bla-A, SDS-PAGE); Yersinia frederiksenii, Yersinia intermedia [Mittal 2007]
- 38000 Da (SDS-PAGE); Citrobacter freundii [Tajima 1980]
- 38000 Da (gel filtration); Morganella morganii [Fujii-Kuriyama 1977]
- 38000 Da (x * 38000, CMY-1, SDS-PAGE); Klebsiella pneumoniae [Lee 2004]
- 38000 Da (x * 38000, CMY-10, SDS-PAGE); Klebsiella pneumoniae [Lee 2004]
- 38720 Da (MALDI-TOF mass spectrometry); Serratia marcescens, Psychrobacter immobilis, Pseudomonas fluorescens, Enterobacter cloacae [Michaux 2008]
- 40000 Da (SDS-PAGE); Pseudomonas aeruginosa, Streptomyces cacaoi, Morganella morganii, Acinetobacter baylyi, Escherichia coli [Murata 1981, Ogawara 1981, Fujii-Kuriyama 1977, Beceiro 2007, Wang 2008]
- 40000 Da (gel filtration); Pectobacterium carotovorum [Stoczko 2008]
- 40000 Da (penicillinase I); Bacillus sp. (in: Bacteria) [Sunaga 1979]
- 40000 Da (x * 40000, SDS-PAGE); Acinetobacter pittii [Beceiro 2004]
- 41000 Da (SDS-PAGE); Morganella morganii, Psychrobacter immobilis [Toda 1981, Feller 1997]
- 42700 Da; Bacteria [Kim 2009]
- 49000 Da (disc gel electophoresis); Enterobacter cloacae [Ross 1973]
- 50600 Da (enzyme 2, OXA2, gel fitration); Escherichia coli [Ledent 1993]
- 53000 Da (in presence of Cd2+, Cu2+ or Zn2+, gel filtration and analytical ultracentrifugation); Pseudomonas aeruginosa [Paetzel 2000]
- 55100 Da (analytical ultracentriguation); Pseudomonas aeruginosa [Paetzel 2000]
- 63000 Da (SDS-PAGE); Brachyspira pilosicoli [Meziane-Cherif 2008]
- 84000 Da (sequence calculation); Acidovorax sp. MR-S7 [Kusada 2017]

pH optimum:
- 10; Bacteroides fragilis [Wang 1998]
- 5.5-7.5; Bacteroides fragilis [Toney 1997]
- 5.8 (assay at); Clostridium butyricum [Magot 1981]
- 6; Bacillus cereus [Davies 1974]
- 6-7; Bacillus cereus [Bhopale 1993]
- 6-7 (beta-lactamase II); Bacillus cereus [Thatcher 1975b]
- 6-8; Streptomyces albus [Johnson 1975]
- 6.5; Proteus penneri, Streptomyces cacaoi, Bacillus licheniformis [Grace 1986, Ogawara 1981, Yamamoto 1976]
- 6.5 (assay at); Mycobacterium tuberculosis [Xu 2012, Hazra 2014]
- 6.5 (substrate phenoxymethylpenicillin); Bacillus licheniformis [Ellerby 1990]
- 6.7; Klebsiella pneumoniae [Kontou 2007]
- 7; Bacillus sp. (in: Bacteria), Streptomyces sp., Klebsiella aerogenes, Ralstonia solanacearum [Sunaga 1979, Ogawara 1978, Ross 1973, Taylor 1990]
- 7 (assay at); Pseudomonas aeruginosa, Stenotrophomonas maltophilia, Shigella sonnei, Escherichia coli, Enterobacter cloacae, Aeromonas veronii bv. sobria, plasmid pQE32Chl17, Klebsiella pneumoniae [Lim 2001, Denny 2002, Garrity 2004, Paetzel 2000, Nagano 2009, Lejeune 2008, Pelto 2008, Wang 2008, Sharma 2008, De Wals 2009, Aitha 2014, Khan 2014, Avci 2016]
- 7-7.2 (in 50 mM phosphate buffer); Neisseria gonorrhoeae [de Castillo 2006]
- 7.2 (assay at); Klebsiella pneumoniae, Acinetobacter baumannii, Escherichia coli [Makena 2015, Che 2014]
- 7.5 (assay at); Enterobacter cloacae, [Haemophilus] ducreyi, Escherichia coli, Acidovorax sp. MR-S7, Klebsiella pneumoniae [Bell 2002, Kumar 2004, Lawung 2001, Sun 2003, Perumal 2008, Kusada 2017, Kumar 2018]
- 7.8-8; Mycobacterium tuberculosis [Chow 2013]
- 7.9; Bacillus anthracis [Schlesinger 2011]
- 8; Pseudomonas aeruginosa, Citrobacter freundii, Enterobacter cloacae, Escherichia coli, Bacteroides fragilis [Murata 1981, Tajima 1980, Furth 1975, Ross 1973, Ben-Mahrez 1999, Wang 1998]
- 8 (assay at); Mycolicibacterium smegmatis [Bansal 2017]
- 8-8.3; Aliivibrio salmonicida [Kristiansen 2015]
- 8.2; Enterobacter sp., Klebsiella aerogenes [Ross 1975, Ross 1973]
- 8.5; Morganella morganii, Psychrobacter immobilis [Toda 1981, Fujii-Kuriyama 1977, Feller 1997]

pH range:
- broad pH range; Aliivibrio salmonicida [Kristiansen 2015]
- pH dependence of the kinetic parameters, revealing that the maximum velocity depends on the ionization state of two groups: a general base exhibiting a pK value of 4.5 and a general acid exhibiting a pK value of 7.8, overview; Mycobacterium tuberculosis [Chow 2013]
- 4-8; Bacillus licheniformis [Yamamoto 1976]
- 4-9; Bacillus cereus [Bhopale 1993]
- 4-9 (substrate phenoxymethylpenicillin: kcat 1/6 at pH 9 compared to pH 6.5); Bacillus licheniformis [Ellerby 1990]
- 5-10 (no activity below pH 5.5); Bacteroides fragilis [Wang 1998]
- 5-9; Bacillus cereus, Pseudomonas aeruginosa [Thatcher 1975b, Furth 1975]
- 5-9 (pH 5, 6, 7, 9: 80, 120, 100, 45% relative activity respectively); Bacillus cereus [Davies 1974]
- 6-10; Morganella morganii [Fujii-Kuriyama 1977]
- 6-11 (no activity below pH 6.5); Psychrobacter immobilis [Feller 1997]
- 6-8; Cupriavidus necator [Sebo 1987]
- 7-9; Bacillus anthracis [Schlesinger 2011]

Temperature optimum:
- 22 °C (assay at); plasmid pQE32Chl17 [De Wals 2009]
- 22 °C (assay at room temperature); Mycobacterium tuberculosis [Xu 2012, Hazra 2014]
- 22 °C (room temperature, assay at); Pseudomonas aeruginosa [Paetzel 2000]
- 25 °C; Ralstonia solanacearum [Taylor 1990]
- 25 °C (assay at); Enterobacter cloacae, Stenotrophomonas maltophilia, Pseudomonas aeruginosa, Escherichia coli, Aeromonas veronii bv. sobria, Mycobacterium tuberculosis, Klebsiella pneumoniae, Acinetobacter baumannii [Bell 2002, Kumar 2004, Garrity 2004, Juan 2008, Pelto 2008, Perumal 2008, Sharma 2008, Perez-Llarena 2008, Chow 2013, Aitha 2014, Makena 2015, Kumar 2018, Avci 2016]
- 30 °C (assay at); Clostridium butyricum, Pseudomonas aeruginosa, Bacillus licheniformis, Pseudomonas putida, Escherichia coli, Bacillus cereus, Pseudomonas otitidis, Klebsiella pneumoniae, Acidovorax sp. MR-S7 [Magot 1981, Lim 2001, Fonze 2002, Koh 2008, Lejeune 2008, Wang 2008, Badarau 2008, Borgianni 2015, Khan 2014, Kusada 2017]
- 30-35 °C; Streptomyces sp. [Ogawara 1978]
- 30-37 °C (assay at); Mycolicibacterium smegmatis [Bansal 2017]
- 35 °C; Psychrobacter immobilis, Aliivibrio salmonicida [Feller 1997, Kristiansen 2015]
- 37 °C; Neisseria gonorrhoeae [de Castillo 2006]
- 37 °C (assay at); Stenotrophomonas maltophilia, [Haemophilus] ducreyi, Pseudomonas aeruginosa, Shigella sonnei [Denny 2002, Lawung 2001, Takeda 2008, Nagano 2009]
- 40 °C; Morganella morganii, Pseudomonas aeruginosa, Klebsiella pneumoniae [Toda 1981, Murata 1981, Kontou 2007]
- 40-45 °C; Streptomyces cacaoi [Ogawara 1981]
- 45 °C; Proteus penneri, Citrobacter freundii, Enterobacter cloacae, Klebsiella aerogenes [Grace 1986, Tajima 1980, Ross 1973]
- 50 °C; Morganella morganii [Fujii-Kuriyama 1977]
- 70 °C; Microbacterium sp. [Taylor 1997]

References:
[Sebo 1987] Sebo, P.; Stastna, J. Identification of an inducible penicillinase of the lithoautotrophic hydrogen-oxidizing bacterium Alcaligenes eutrophus (1987), Folia Microbiol. (Praha), 32, 376-381.
[Grace 1986] Grace, M.E.; Gregory, F.M.; Hung, P.P.; Fu, K.P. Purification and properties of a beta-lactamase from Proteus penneri (1986), J. Antibiot., 7, 938-942.
[Conolly 1983] Conolly, A.K.; Waley, S.G. Characterization of the membrane beta-lactamase in Bacillus cereus 569/H/9 (1983), Biochemistry, 22, 4647-4651.
[Magot 1981] Magot, M. Some properties of the Clostridium butyricum group beta-lactamase (1981), J. Gen. Microbiol., 127, 113-119.
[Toda 1981] Toda, M.; Inoue, M.; Mitsuhashi, S. Properties of cephalosporinase from Proteus morganii (1981), J. Antibiot., 11, 1469-1475.
[Murata 1981] Murata, T.; Minami, S.; Yasuda, K.; Iyobe, S.; Inoue, M.; Mitsuhashi, S. Purification and properties of cephalosporinase from Pseudomonas aeruginosa (1981), J. Antibiot., 9, 1164-1170.
[Tajima 1980] Tajima, M.; Takenouchi, Y.; Sugawara, S.; Inoue, M.; Mitsuhashi, S. Purification and properties of chromosomally mediated beta-lactamase from Citrobacter freundii GN7391 (1980), J. Gen. Microbiol., 121, 449-456.
[Ogawara 1981] Ogawara, H.; Mantoku, A.; Shimada, S. beta-Lactamase from Streptomyces cacaoi. Purification and properties (1981), J. Biol. Chem., 256, 2649-2655.
[Akiba 1980] Akiba, T.; Horikoshi, K. A further separation and some properties of beta-lactamase I (1980), Agric. Biol. Chem., 44, 2741-2742.
[Sunaga 1979] Sunaga, T.; Akiba, T.; Horikoshi, K. Separation and properties of penicillinase of an alkalophilic Bacillus (1979), Agric. Biol. Chem., 43, 477-480.
[Ogawara 1978] Ogawara, H.; Minagawa, T.; Nishizaki, H. Property of the beta-lactamase from Streptomyces E750-3 (1978), J. Antibiot., 9, 923-925.
[Matthew 1977] Matthew, M.; Sykes, R.B. Properties of the beta-lactamase specified by the Pseudomonas plasmid RPL11 (1977), J. Bacteriol., 132, 341-345.
[Fujii-Kuriyama 1977] Fujii-Kuriyama, Y.; Yamamoto, M.; Sugawara, S. Purification and properties of beta-lactamase from Proteus morganii (1977), J. Bacteriol., 131, 726-734.
[Yamamoto 1976] Yamamoto, S.; Lampen, J.O. Purification of plasma membrane penicillinase from Bacillus licheniformis 749/C and comparison with exoenzyme (1976), J. Biol. Chem., 251, 4095-4101.
[Johnson 1975] Johnson, K.; Duez, C.; Frere, J.M.; Ghuysen, J.M. beta-Lactamases (Actinomycetes species) (1975), Methods Enzymol., 43, 687-698.
[Ross 1975] Ross, G.W. beta-Lactamase (Enterobacter species) (1975), Methods Enzymol., 43, 678-687.
[Thatcher 1975a] Thatcher, D.R. beta-Lactamase (Bacillus licheniformis) (1975), Methods Enzymol., 43, 652-664.
[Thatcher 1975b] Thatcher, D.R. beta-Lactamase (Bacillus cereus) (1975), Methods Enzymol., 43, 640-652.
[Furth 1975] Furth, A.J. Purification and properties of a constitutive beta-lactamase from Pseudomonas aeruginosa strain Dalgleish (1975), Biochim. Biophys. Acta, 377, 431-443.
[Davies 1974] Davies, R.B.; Abrahym, E.P. Separation, purification and properties of beta-lactamase I and beta-lactamase II from Bacillus cereus 569/H/9 (1974), Biochem. J., 143, 115-127.
[Ross 1973] Ross, G.W.; Boulton, M.G. Purification of beta-lactamases on QAE-sephadex (1973), Biochim. Biophys. Acta, 309, 430-439.
[Ben-Mahrez 1999] Ben-Mahrez, K.; Limam, F.; Bellaaj, A.; Rejiba, S.; Ben-Hamouda, T.; Alfeddy, N.; Belhadj, C.; Belhadj, O. Purification and biochemical properties of beta-lactamase from Escherichia coli (1999), J. Toxicol. Toxin Rev., 18, 221-228.
[Crowder 1998] Crowder, M.W.; Walsh, T.R.; Banovic, L.; Pettit, M.; Spencer, J. Overexpression, purification, and characterization of the cloned metallo-beta-lactamase L1 from Stenotrophomonas maltophilia (1998), Antimicrob. Agents Chemother., 42, 921-926.
[Wang 1998] Wang, Z.; Benkovic, S. Purification, characterization, and kinetic studies of a soluble Bacteroides fragilis metallo-beta-lactamase that provides multiple antibiotic resistance (1998), J. Biol. Chem., 273, 22402-22408.
[Ledent 1997] Ledent, P.; Duez, C.; Vanhove, M.; Lejeune, A.; Fonze, E.; Charlier, P.; Rhazi-Filali, F.; Thamm, I.; Guillaume, G.; Samyn, B.; Devreese, B.; Van Beeumen, J.; Lamotte-Brasseur, J.; Frere, J.M. Unexpected influence of a C-terminal His-tag on the processing of an enzyme and on the kinetic and folding parameters (1997), FEBS Lett., 413, 194-196.
[Peduzzi 1997] Peduzzi, J.; Farzaneh, S.; Reynaud, A.; Barthelemy, M.; Labia, R. Characterization and amino acid sequence analysis of a new oxyimino cephalosporin-hydrolysing class A beta-lactamase from Serratia fonticolc CUV (1997), Biochim. Biophys. Acta, 1341, 58-70.
[Toney 1997] Toney, J.H.; Wu, J.K.; Overbye, K.M.; Thompson, C.M.; Pompliano, D.L. High-yield expression, purification, and characterization of active, soluble Bacteroides fragilis metallo-beta-lactamase, CcrA (1997), Protein Expr. Purif., 9, 355-362.
[Feller 1997] Feller, G.; Zekhnini, Z.; Lamotte-Brasseur, J.; Gerday, C. Enzymes from cold-adapted microorganisms: the class C beta-lactamase from antarctic psychrophile Psychrobacter immobilis A5 (1997), Eur. J. Biochem., 244, 186-191.
[Yang 1996] Yang, A.; Bush, K. Biochemical characterization of the carbapenem-hydrolyzing beta-lactamse AsbM1 from Aeromonas sobria AER 14M; a member of a novel subgroup of metallo-beta-lactamases (1996), FEMS Microbiol. Lett., 137, 193-200.
[Bhopale 1993] Bhopale, G.M.; Naik, S.R. Penicillinase as a potenitial enzyme marker for enzyme linked immunosorbent assay and its application in immunodiagnostics (1993), Hindustan Antibiot. Bull., 35, 157-172.
[Ledent 1993] Ledent, P.; Raquet, X.; Joris, B.; Van Beeumen, J.; Frere, J.M. A comparative study of beta-lactamases (1993), Biochem. J., 292, 439-443.
[Zygmunt 1992] Zygmunt, D.J.; Stratton, C.W.; Kernodle, D.S. Characterization of four beta-lactamases produced by Straphylococcus aureus (1992), Antimicrob. Agents Chemother., 36, 440-445.
[Ellerby 1990] Ellerby, L.M.; Escobar, W.A.; Fink, A.L.; Mitchinson, C.; Wells, J.A. The role of lysine-234 in beta-lactamase catalysis probed by site directed mutagenesis (1990), Biochemistry, 29, 5797-5806.
[Lim 2001] Lim, D.; Sanschagrin, F.; Passmore, L.; De Castro, L.; Levesque, R.C.; Strynadka, N.C. Insights into the molecular basis for the carbenicillinase activity of PSE-4 beta-lactamase from crystallographic and kinetic studies (2001), Biochemistry, 40, 395-402.
[Fonze 2002] Fonze, E.; Vanhove, M.; Dive, G.; Sauvage, E.; Frere, J.M.; Charlier, P. Crystal structures of the Bacillus licheniformis BS3 class A beta-lactamase and of the acyl-enzyme adduct formed with cefoxitin (2002), Biochemistry, 41, 1877-1885.
[Bell 2002] Bell, J.H.; Pratt, R.F. Mechanism of inhibition of the beta-lactamase of Enterobacter cloacae P99 by 1:1 complexes of vanadate with hydroxamic acids (2002), Biochemistry, 41, 4329-4338.
[Kumar 2004] Kumar, S.; Adediran, S.A.; Nukaga, M.; Pratt, R.F. Kinetics of turnover of cefotaxime by the Enterobacter cloacae P99 and GCl beta-lactamases: two free enzyme forms of the P99 beta-lactamase detected by a combination of pre- and post-steady state kinetics (2004), Biochemistry, 43, 2664-2672.
[Denny 2002] Denny, B.J.; Lambert, P.A.; West, P.W.J. The flavonoid galangin inhibits the L1 metallo-beta-lactamase from Stenotrophomonas maltophilia (2002), FEMS Microbiol. Lett., 208, 21-24.
[Garrity 2004] Garrity, J.D.; Carenbauer, A.L.; Herron, L.R.; Crowder, M.W. Metal binding Asp-120 in metallo-beta-lactamase L1 from Stenotrophomonas maltophilia plays a crucial role in catalysis (2004), J. Biol. Chem., 279, 920-927.
[Paetzel 2000] Paetzel, M.; Danel, F.; de Castro, L.; Mosimann, S.C.; Page, M.G.; Strynadka, N.C. Crystal structure of the class D beta-lactamase OXA-10 (2000), Nat. Struct. Biol., 7, 918-925.
[Lawung 2001] Lawung, R.; Prachayasittikul, V.; Bulow, L. Purification and characterization of a beta-lactamase from Haemophilus ducreyi in Escherichia coli (2001), Protein Expr. Purif., 23, 151-158.
[Sun 2003] Sun, T.; Nukaga, M.; Mayama, K.; Braswell, E.H.; Knox, J.R. Comparison of beta-lactamases of classes A and D: 1.5-A crystallographic structure of the class D OXA-1 oxacillinase (2003), Protein Sci., 12, 82-91.
[Taylor 1997] Taylor, S.C. Development of an immobilised lactamase resolution process for the (+)-gamma-lactam and the ring-opened (-)-amino acid (1997), Chirality Ind., 2, 187-188.
[Taylor 1990] Taylor, S.J.C.; Sutherland, A.G.; Lee, C.; Wisdom, R.; Thomas, S.; Roberts, S.M.; Evans, C. Chemoenzymatic synthesis of (-)carbovir utilizing a whole cell catalyzed resolution of a 2-azabicyclo[2.2.1]hept-5-en-3-one (1990), J. Chem. Soc. Chem. Commun., 1990, 1120-1121.
[Lee 2004] Lee, S.J.; Kim, J.Y.; Jung, H.I.; Suh, P.G.; Lee, H.S.; Lee, S.H.; Cha, S.S. Crystallization and preliminary X-ray crystallographic analyses of CMY-1 and CMY-10, plasmidic class C beta-lactamases with extended substrate spectrum (2004), Acta Crystallogr. Sect. D, 60, 382-384.
[Beceiro 2004] Beceiro, A.; Dominguez, L.; Ribera, A.; Vila, J.; Molina, F.; Villanueva, R.; Eiros, J.M.; Bou, G. Molecular characterization of the gene encoding a new AmpC beta-lactamase in a clinical strain of acinetobacter genomic species 3 (2004), Antimicrob. Agents Chemother., 48, 1374-1378.
[Docquier 2004] Docquier, J.D.; Lopizzo, T.; Liberatori, S.; Prenna, M.; Thaller, M.C.; Frere, J.M.; Rossolini, G.M. Biochemical characterization of the THIN-B metallo-beta-lactamase of Janthinobacterium lividum (2004), Antimicrob. Agents Chemother., 48, 4778-4783.
[Munday 2004] Munday, C.J.; Boyd, D.A.; Brenwald, N.; Miller, M.; Andrews, J.M.; Wise, R.; Mulvey, M.R.; Hawkey, P.M. Molecular and kinetic comparison of the novel extended-spectrum beta-lactamases CTX-M-25 and CTX-M-26 (2004), Antimicrob. Agents Chemother., 48, 4829-4834.
[Voha 2006] Voha, C.; Docquier, J.D.; Rossolini, G.M.; Fosse, T. Genetic and biochemical characterization of FUS-1 (OXA-85), a narrow-spectrum class D beta-lactamase from Fusobacterium nucleatum subsp. polymorphum (2006), Antimicrob. Agents Chemother., 50, 2673-2679.
[Wang 2006] Wang, F.; Cassidy, C.; Sacchettini, J.C. Crystal structure and activity studies of the Mycobacterium tuberculosis beta-lactamase reveal its critical role in resistance to beta-lactam antibiotics (2006), Antimicrob. Agents Chemother., 50, 2762-2771.
[Weng 2004] Weng, S.F.; Chao, Y.F.; Lin, J.W. Identification and characteristic analysis of the ampC gene encoding beta-lactamase from Vibrio fischeri (2004), Biochem. Biophys. Res. Commun., 314, 838-843.
[Lin 2005] Lin, J.W.; Weng, S.F.; Chao, Y.F.; Chung, Y.T. Characteristic analysis of the ampC gene encoding beta-lactamase from Photobacterium phosphoreum (2005), Biochem. Biophys. Res. Commun., 326, 539-547.
[Brown 2005] Brown, S.; Young, H.K.; Amyes, S.G. Characterisation of OXA-51, a novel class D carbapenemase found in genetically unrelated clinical strains of Acinetobacter baumannii from Argentina (2005), Clin. Microbiol. Infect., 11, 15-23.
[Sharma 2006] Sharma, S.; Mittal, S.; Mallik, S.; Virdi, J.S. Molecular characterization of beta-lactamase genes blaA and blaB of Yersinia enterocolitica biovar 1A (2006), FEMS Microbiol. Lett., 257, 319-327.
[Girlich 2007] Girlich, D. ; Leclercq, R. ; Naas, T.; Nordmanni, P. Molecular and biochemical characterization of the chromosome-encoded class A beta-lactamase BCL-1 from Bacillus clausii (2007), Antimicrob. Agents Chemother., 51, 4009-4014.
[Fonseca 2007] Fonseca, F.; Sarmento, A.C.; Henriques, I.; Samyn, B.; van Beeumen, J.; Domingues,P.; Domingues, M.R.; Saavedra, M.J.; and Correia, A. Biochemical characterization of SFC-1, a class A carbapenem-hydrolyzing beta-lactamase (2007), Antimicrob. Agents Chemother., 51, 4512-4514.
[Meziane-Cherif 2008] Meziane-Cherif, D.; Lambert, T.; Dupechez, M.; Courvalin, P.; Galimand, M. Genetic and biochemical characterization of OXA-63, a new class D beta lactamase from Brachyspira pilosicoli BM4442 (2008), Antimicrob. Agents Chemother., 52, 1264-1268.
[Kontou 2007] Kontou, M.; Pournaras, S.; Kristo, I.; Ikonomidis, A.; Maniatis, A.N.; Stathopoulos, C. Molecular cloning and biochemical characterization of VIM-12, a novel hybrid VIM-1/VIM-2 metallo-beta-lactamase from a Klebsiella pneumoniae clinical isolate, reveal atypical substrate specificity (2007), Biochemistry, 46, 13170-13178.
[Lienard 2007] Lienard, B.M.; Horsfall, L.E.; Galleni, M.; Frere, J.M.; Schofield, C.J. Inhibitors of the FEZ-1 metallo-beta-lactamase (2007), Bioorg. Med. Chem. Lett., 17, 964-968.
[Mittal 2007] Mittal, S.; Mallik, S.; Sharma, S.;Virdi, J.S. Characteristics of beta-lactamases and their genes (blaA and blaB) in Yersinia intermedia and Y. frederiksenii (2007), BMC Microbiol., 7, 25.
[Michaux 2008] Michaux, C.; Massant, J.; Kerff, F.; Frere, J.M.; Docquier, J.D.; Vandenberghe, I.; Samyn, B.; Pierrard, A.; Feller, G.; Charlier, P.; Van Beeumen, J.; Wouters, J. Crystal structure of a cold-adapted class C beta-lactamase (2008), FEBS J., 275, 1687-1697.
[Beceiro 2007] Beceiro, A.; Perez-Llarena, F.-J.; Perez, A.; Tomas, M.; Fernandez, A.; Mallo, S.; Villanueva, R.; Bou, G. Molecular characterization of the gene encoding a new AmpC beta-lactamase in Acinetobacter baylyi (2007), J. Antimicrob. Chemother., 59, 996-1000.
[de Castillo 2006] de Castillo, M.C.; Islas, M.I.; de Nader, O.M.; de Ruiz-Holgado, A.P. Purification and characterization of beta-lactamase from Neisseria gonorrhoeae from clinical samples (2006), Rev. Latinoam. Microbiol., 43, 70-75.
[Juan 2008] Juan, C.; Beceiro, A.; Gutiérrez, O.; Albertí, S.; Garau, M.; Pérez, J.L.; Bou, G.; Oliver, A. Characterization of the new metallo-beta-lactamase VIM-13 and its integron-borne gene from a Pseudomonas aeruginosa clinical isolate in Spain (2008), Antimicrob. Agents Chemother., 52, 3589-3596.
[Takeda 2008] Takeda, S.; Nakai, T.; Ikeda, F.; Hatano, K. Overproduction of a metallo-beta-lactamase by a strong promoter causes high-level imipenem resistance in a clinical isolate of Pseudomonas aeruginosa (2008), Chemotherapy, 54, 181-187.
[Koh 2008] Koh, T.H.; Yamaguchi, K.; Ishii, Y. Characterisation of the metallo-beta-lactamase VIM-6 and its genetic support (2008), Int. J. Antimicrob. Agents, 32, 446-449.
[Kim 2009] Kim, S.; Joo, S.; Yoon, S.; Kim, S.; Moon, J.; Ryu, Y.; Kim, K.K.; Kim, T.D. Purification, crystallization and preliminary crystallographic analysis of Est-Y29: a novel oligomeric beta-lactamase (2009), Acta Crystallogr. Sect. F, 65, 310-312.
[Stoczko 2008] Stoczko, M.; Frere, J.; Rossolini, G.M.; Docquier, J. Functional diversity among metallo-beta -lactamases: characterization of the CAR-1 enzyme of Erwinia carotovora (2008), Antimicrob. Agents Chemother., 52, 2473-2479.
[Perilli 2008] Perilli, M.; Celenza, G.; De Santis, F.; Pellegrini, C.; Forcella, C.; Rossolini, G.M.; Stefani, S.; Amicosante, G. E240V substitution increases catalytic efficiency toward ceftazidime in a new natural TEM-type extended-spectrum beta -lactamase, TEM-149, from Enterobacter aerogenes and Serratia marcescens clinical isolates (2008), Antimicrob. Agents Chemother., 52, 915-919.
[Nagano 2009] Nagano, Y.; Nagano, N.; Wachino, J.; Ishikawa, K.; Arakawa, Y. Novel chimeric beta -lactamase CTX-M-64, a hybrid of CTX-M-15-like and CTX-M-14 beta -lactamases, found in a Shigella sonnei strain resistant to various oxyimino-cephalosporins, including ceftazidime (2009), Antimicrob. Agents Chemother., 53, 69-74.
[Lejeune 2008] Lejeune, A.; Pain, R.H.; Charlier, P.; Frere, J.; Matagne, A. TEM-1 beta -lactamase folds in a nonhierarchical manner with transient non-native interactions involving the C-terminal region (2008), Biochemistry, 47, 1186-1193.
[Pelto 2008] Pelto, R.B.; Pratt, R.F. Kinetics and mechanism of inhibition of a serine beta -lactamase by O-aryloxycarbonyl hydroxamates (2008), Biochemistry, 47, 12037-12046.
[Perumal 2008] Perumal, S.K.; Adediran, S.A.; Pratt, R.F. beta -Ketophosphonates as beta -lactamase inhibitors: Intramolecular cooperativity between the hydrophobic subsites of a class D beta -lactamase (2008), Bioorg. Med. Chem., 16, 6987-6994.
[Wang 2008] Wang, Q.; Cheng, J.; Chen, Y.; Ye, Y.; Li, J.; Zhang, X. Characterization of a novel AmpC-type plasmid-mediated beta -lactamase from an Escherichia coli strain isolated in China (2008), Curr. Microbiol., 57, 558-563.
[Sharma 2008] Sharma, N.; Hu, Z.; Crowder, M.W.; Bennett, B. Conformational changes in the metallo-beta -lactamase ImiS during the catalytic reaction: An EPR spectrokinetic study of Co(II)-spin label interactions (2008), J. Am. Chem. Soc., 130, 8215-8222.
[Perez-Llarena 2008] Perez-Llarena, F.J.; Cartelle, M.; Mallo, S.; Beceiro, A.; Perez, A.; Villanueva, R.; Romero, A.; Bonnet, R.; Bou, G. Structure-function studies of arginine at position 276 in CTX-M beta -lactamases (2008), J. Antimicrob. Chemother., 61, 792-797.
[Badarau 2008] Badarau, A.; Page, M.I. Loss of enzyme activity during turnover of the Bacillus cereus beta -lactamase catalyzed hydrolysis of beta -lactams due to loss of zinc ion (2008), J. Biol. Inorg. Chem., 13, 919-928.
[Doublet 2010] Doublet, B.; Robin, F.; Casin, I.; Fabre, L.; Le Fleche, A.; Bonnet, R.; Weill, F.X. Molecular and biochemical characterization of the natural chromosome-encoded class A beta-lactamase from Pseudomonas luteola (2010), Antimicrob. Agents Chemother., 54, 45-51.
[De Wals 2009] De Wals, P.Y.; Doucet, N.; Pelletier, J.N. High tolerance to simultaneous active-site mutations in TEM-1 beta-lactamase: Distinct mutational paths provide more generalized beta-lactam recognition (2009), Protein Sci., 18, 147-160.
[Schlesinger 2011] Schlesinger, S.R.; Kim, S.G.; Lee, J.S.; Kim, S.K. Purification development and characterization of the zinc-dependent metallo-beta-lactamase from Bacillus anthracis (2011), Biotechnol. Lett., 33, 1417-1422.
[Shimada 2010] Shimada, A.; Ishikawa, H.; Nakagawa, N.; Kuramitsu, S.; Masui, R. The first crystal structure of an archaeal metallo-beta-lactamase superfamily protein; ST1585 from Sulfolobus tokodaii (2010), Proteins Struct. Funct. Bioinform., 78, 2399-2402.
[Borgianni 2015] Borgianni, L.; De Luca, F.; Thaller, M.C.; Chong, Y.; Rossolini, G.M.; Docquier, J.D. Biochemical characterization of the POM-1 metallo-beta-lactamase from Pseudomonas otitidis (2015), Antimicrob. Agents Chemother., 59, 1755-1758.
[Xu 2012] Xu, H.; Hazra, S.; Blanchard, J.S. NXL104 irreversibly inhibits the beta-lactamase from Mycobacterium tuberculosis (2012), Biochemistry, 51, 4551-4557.
[Chow 2013] Chow, C.; Xu, H.; Blanchard, J.S. Kinetic characterization of hydrolysis of nitrocefin, cefoxitin, and meropenem by beta-lactamase from Mycobacterium tuberculosis (2013), Biochemistry, 52, 4097-4104.
[Hazra 2014] Hazra, S.; Xu, H.; Blanchard, J.S. Tebipenem, a new carbapenem antibiotic, is a slow substrate that inhibits the beta-lactamase from Mycobacterium tuberculosis (2014), Biochemistry, 53, 3671-3678.
[Aitha 2014] Aitha, M.; Marts, A.R.; Bergstrom, A.; Moeller, A.J.; Moritz, L.; Turner, L.; Nix, J.C.; Bonomo, R.A.; Page, R.C.; Tierney, D.L.; Crowder, M.W. Biochemical, mechanistic, and spectroscopic characterization of metallo-beta-lactamase VIM-2 (2014), Biochemistry, 53, 7321-7331.
[Makena 2015] Makena, A.; Brem, J.; Pfeffer, I.; Geffen, R.E.; Wilkins, S.E.; Tarhonskaya, H.; Flashman, E.; Phee, L.M.; Wareham, D.W.; Schofield, C.J. Biochemical characterization of New Delhi metallo-beta-lactamase variants reveals differences in protein stability (2015), J. Antimicrob. Chemother., 70, 463-469.
[Kristiansen 2015] Kristiansen, A.; Grgic, M.; Altermark, B.; Leiros, I. Properties and distribution of a metallo-beta-lactamase (ALI-1) from the fish pathogen Aliivibrio salmonicida LFI1238 (2015), J. Antimicrob. Chemother., 70, 766-772.
[Che 2014] Che, T.; Bethel, C.R.; Pusztai-Carey, M.; Bonomo, R.A.; Carey, P.R. The different inhibition mechanisms of OXA-1 and OXA-24 beta-lactamases are determined by the stability of active site carboxylated lysine (2014), J. Biol. Chem., 289, 6152-6164.
[Khan 2014] Khan, A.; Faheem, M.; Danishuddin, M.; Khan, A.U. Evaluation of inhibitory action of novel non beta-lactam inhibitor against Klebsiella pneumoniae carbapenemase (KPC-2) (2014), PLoS ONE, 9, e108246.
[Kusada 2017] Kusada, H.; Tamaki, H.; Kamagata, Y.; Hanada, S.; Kimura, N. A novel quorum-quenching N-acylhomoserine lactone acylase from Acidovorax sp. strain MR-S7 mediates antibiotic resistance (2017), Appl. Environ. Microbiol., 83, e00080-17 .
[Kumar 2018] Kumar, G.; Biswal, S.; Nathan, S.; Ghosh, A.S. Glutamate residues at positions 162 and 164 influence the beta-lactamase activity of SHV-14 obtained from Klebsiella pneumoniae (2018), FEMS Microbiol. Lett., 365, fnx259 .
[Avci 2016] Avci, F.G.; Altinisik, F.E.; Vardar Ulu, D.; Ozkirimli Olmez, E.; Sariyar Akbulut, B. An evolutionarily conserved allosteric site modulates beta-lactamase activity (2016), J. Enzyme Inhib. Med. Chem., 31, 33-40 .
[Bansal 2017] Bansal, A.; Kar, D.; Pandey, S.D.; Matcha, A.; Kumar, N.G.; Nathan, S.; Ghosh, A.S. A tyrosine residue along with a glutamic acid of the omega-like loop governs the beta-lactamase activity of MSMEG_4455 in Mycobacterium smegmatis (2017), Protein J., 36, 220-227 .